Organism: Alcanivorax borkumensis (strain ATCC 700651 / DSM 11573 / NCIMB 13689 / SK2)

Member: 3-deoxy-manno-octulosonate cytidylyltransferase, gene kdsB (ABO_1057), UniProt Q0VQP3, EC 2.7.7.38
  3-deoxy-alpha-D-manno-oct-2-ulosonate + CTP = CMP-3-deoxy-beta-D-manno-octulosonate + diphosphate [RHEA:23448]
  Location: Cytoplasm
  Evidence for the pathway: by sequence model

Pathway: lipopolysaccharide biosynthesis (bacterial outer membrane biogenesis) in Alcanivorax borkumensis (strain ATCC 700651 / DSM 11573 / NCIMB 13689 / SK2).
